Smo (MGI:MGI:108075)
GO-CAM causal activity model. Organism: Mus musculus.

Annotated activities:
- Smo acts causally upstream of or within dentate gyrus development (occurs in dentate gyrus) [mutant phenotype: PMID 18297065]
- Smo acts causally upstream of or within dorsal/ventral pattern formation (occurs in rhombomere 1) [mutant phenotype: PMID 16571630]
- Smo acts causally upstream of or within positive regulation of gene expression [mutant phenotype: PMID 23680462]
- Smo acts causally upstream of or within dorsal/ventral pattern formation (occurs in future spinal cord) [mutant phenotype: PMID 15755804]
- Smo acts causally upstream of or within neural crest cell migration [genetic interaction: PMID 16687132]
- Smo acts causally upstream of or within developmental growth (occurs in cerebellum) [mutant phenotype: PMID 16571630]
- Smo acts causally upstream of or within central nervous system neuron differentiation (occurs in midbrain floor plate; results in acquisition of features of dopaminergic neuron) [mutant phenotype: PMID 16571630]
- Smo acts causally upstream of or within positive regulation of cell population proliferation [mutant phenotype: PMID 12403705, PMID 19124651]
- Smo acts causally upstream of or within osteoblast differentiation (results in acquisition of features of osteoblast) [mutant phenotype: PMID 14973297]
- Smo acts causally upstream of or within negative regulation of apoptotic process [mutant phenotype: PMID 16571630]
- Smo acts causally upstream of or within dorsal/ventral neural tube patterning (occurs in neural tube) [mutant phenotype: PMID 18590716]
- Smo acts causally upstream of or within skeletal muscle fiber development (results in development of slow muscle cell) [mutant phenotype: PMID 22987639]
- Smo acts causally upstream of or within negative regulation of DNA binding [genetic interaction: PMID 16396903]
- Smo acts causally upstream of or within thalamus development (results in development of tail central nervous system) [mutant phenotype: PMID 19357274]
- Smo acts causally upstream of or within dorsal/ventral pattern formation (occurs in future midbrain floor plate) [mutant phenotype: PMID 16571630]
- Smo acts causally upstream of or within in utero embryonic development [mutant phenotype: PMID 17881493]
- Smo acts causally upstream of or within astrocyte activation [mutant phenotype: PMID 23680462]
- Smo acts causally upstream of or within epithelial-mesenchymal cell signaling [mutant phenotype: PMID 19304890]
- Smo acts causally upstream of or within dorsal/ventral pattern formation (occurs in future midbrain roof plate) [mutant phenotype: PMID 16571630]
- Smo acts causally upstream of or within positive regulation of transcription by RNA polymerase II (input Fgf10) [mutant phenotype: PMID 19304890]
- Smo acts causally upstream of or within smoothened signaling pathway (occurs in islets of Langerhans) [mutant phenotype: PMID 20185815]
- Smo acts causally upstream of or within negative regulation of transcription by RNA polymerase II (input Msx1) [mutant phenotype: PMID 19304890]
- Smo acts causally upstream of or within central nervous system neuron differentiation (occurs in rhombomere 1 floor plate; results in acquisition of features of serotonergic neuron) [mutant phenotype: PMID 16571630]
- Smo acts causally upstream of or within vasculogenesis (occurs in cardiovascular system) [mutant phenotype: PMID 15294868]
- Smo acts causally upstream of or within negative regulation of hair follicle development [mutant phenotype: PMID 17199044]
- Smo acts causally upstream of or within cell fate specification [mutant phenotype: PMID 18590716]
- Smo acts causally upstream of or within central nervous system neuron differentiation (occurs in midbrain lateral wall; results in acquisition of features of CNS neuron (sensu Vertebrata)) [mutant phenotype: PMID 16571630]
- Smo acts causally upstream of or within odontogenesis of dentin-containing tooth [mutant phenotype: PMID 17199044]
- Smo acts causally upstream of or within smoothened signaling pathway [direct assay, mutant phenotype: PMID 15107405, PMID 35353806]
- Smo acts causally upstream of or within apoptotic process (occurs in cellular_component; occurs in embryonic stem cell) [mutant phenotype: PMID 35353806]
- Smo acts causally upstream of or within smoothened signaling pathway (occurs in mesenchymal stem cell; occurs in bone marrow) [mutant phenotype: PMID 17199044]
- Smo acts causally upstream of or within positive regulation of epithelial cell proliferation [mutant phenotype: PMID 19304890]
- Smo acts causally upstream of or within positive regulation of protein import into nucleus [genetic interaction: PMID 17043310]
- Smo acts causally upstream of or within hair follicle morphogenesis [mutant phenotype: PMID 17199044]
- Smo acts causally upstream of or within positive regulation of neuroblast proliferation [genetic interaction: PMID 16543460]
- Smo acts causally upstream of or within protein stabilization (occurs in retina) [direct assay: PMID 19124651]
- Smo acts causally upstream of or within smoothened signaling pathway (part of spinal cord dorsal/ventral patterning) [mutant phenotype: PMID 19286674]
- Smo acts causally upstream of or within positive regulation of mesenchymal cell proliferation [mutant phenotype: PMID 19304890]
- Smo acts causally upstream of or within heart morphogenesis [genetic interaction: PMID 16687132]
- Smo acts causally upstream of or within anterior/posterior pattern specification (occurs in trunk mesenchyme) [mutant phenotype: PMID 22987639]
- Smo acts causally upstream of or within cerebral cortex development [mutant phenotype: PMID 23680462]
- Smo acts causally upstream of or within positive regulation of transcription by RNA polymerase II (input Bmp2) [mutant phenotype: PMID 19304890]
- Smo acts causally upstream of or within determination of left/right symmetry [mutant phenotype: PMID 12421714]
- Smo acts causally upstream of or within positive regulation of transcription by RNA polymerase II (input Foxf2) [mutant phenotype: PMID 19304890]
- Smo acts causally upstream of or within pattern specification process (occurs in 1st branchial arch mandibular component) [mutant phenotype: PMID 15107405]
- Smo acts causally upstream of or within pancreas morphogenesis [mutant phenotype: PMID 20185815]
- Smo acts causally upstream of or within digestive tract development [mutant phenotype: PMID 19619492]
- Smo acts causally upstream of or within positive regulation of transcription by RNA polymerase II (input Bmp4) [mutant phenotype: PMID 19304890]
- Smo acts causally upstream of or within regulation of stem cell population maintenance (occurs in hair follicle) [mutant phenotype: PMID 17199044]
- Smo acts causally upstream of or within embryonic organ development [genetic interaction: PMID 24302887]
- Smo acts causally upstream of or within regulation of gene expression [genetic interaction: PMID 18590716]
- Smo acts causally upstream of or within positive regulation of smoothened signaling pathway [mutant phenotype: PMID 16459297]
- Smo acts causally upstream of or within mammary gland epithelial cell differentiation (occurs in mammary gland; results in acquisition of features of epithelial cell) [mutant phenotype: PMID 17199044]
- Smo acts causally upstream of or within vasculogenesis [mutant phenotype: PMID 17881493]
- Smo acts causally upstream of or within central nervous system neuron differentiation (occurs in rhombomere 1 floor plate; results in acquisition of features of dopaminergic neuron) [mutant phenotype: PMID 16571630]
- Smo acts causally upstream of or within cell development (occurs in enamel organ; occurs in ameloblast) [mutant phenotype: PMID 12403705]
- Smo acts causally upstream of or within ossification [mutant phenotype: PMID 11748145]
- Smo acts causally upstream of or within central nervous system development (results in development of neural tube) [genetic interaction: PMID 12435628]
- Smo acts causally upstream of or within negative regulation of epithelial cell differentiation (occurs in mammary gland) [mutant phenotype: PMID 17199044]
- Smo acts causally upstream of or within central nervous system neuron differentiation (occurs in midbrain floor plate; results in acquisition of features of serotonergic neuron) [mutant phenotype: PMID 16571630]
- Smo acts causally upstream of or within protein localization to nucleus (occurs in neural stem cell; primary input Yap1) [mutant phenotype: PMID 19952108]
- Smo acts causally upstream of or within cell development (occurs in molar; occurs in ameloblast) [mutant phenotype: PMID 12403705]
- Smo acts causally upstream of or within homeostasis of number of cells within a tissue [direct assay: PMID 23680462]
- Smo acts causally upstream of or within positive regulation of transcription by RNA polymerase II (input Ccnd1) [mutant phenotype: PMID 19304890]
- Smo acts causally upstream of or within cerebellar cortex morphogenesis [mutant phenotype: PMID 16571625]
- Smo acts causally upstream of or within smoothened signaling pathway (part of regulation of cerebellar granule cell precursor proliferation; occurs in cerebellum; occurs in granule cell) [mutant phenotype: PMID 16571625]
- Smo acts causally upstream of or within smoothened signaling pathway (occurs in optic cup) [genetic interaction: PMID 17043310]
- Smo acts causally upstream of or within positive regulation of transcription by RNA polymerase II (input Ccnd2) [mutant phenotype: PMID 19304890]
- Smo acts causally upstream of or within multicellular organism growth [genetic interaction: PMID 18590716]
- Smo acts causally upstream of or within anterior/posterior pattern specification (occurs in limb) [mutant phenotype: PMID 22987639]
- Smo acts causally upstream of or within type B pancreatic cell development (occurs in pancreas) [mutant phenotype: PMID 20185815]
- Smo acts causally upstream of or within developmental growth (occurs in tectum) [mutant phenotype: PMID 16571630]
- Smo acts causally upstream of or within positive regulation of transcription by RNA polymerase II (input Foxf1) [mutant phenotype: PMID 19304890]
- Smo acts causally upstream of or within central nervous system neuron differentiation (occurs in rhombomere 3 lateral wall; results in acquisition of features of CNS neuron (sensu Vertebrata)) [mutant phenotype: PMID 16571630]
- Smo acts causally upstream of or within smoothened signaling pathway (occurs in bone marrow; occurs in epithelial cell) [mutant phenotype: PMID 17199044]
- Smo acts causally upstream of or within atrial septum morphogenesis [genetic interaction: PMID 22898775]
- Smo acts causally upstream of or within myoblast migration (occurs in limb) [genetic interaction: PMID 22987639]
- Smo acts causally upstream of or within left/right axis specification (occurs in embryo) [mutant phenotype: PMID 9636176]
- Smo acts causally upstream of or within negative regulation of transcription by RNA polymerase II (input Bmp4) [mutant phenotype: PMID 19304890]
- Smo acts causally upstream of or within positive regulation of transcription by RNA polymerase II (input Igfbp6) [mutant phenotype: PMID 15906375]
- Smo acts causally upstream of or within developmental growth (occurs in midbrain) [mutant phenotype: PMID 16571630]
- Smo has protein binding; input Tmed2; occurs in Golgi apparatus [direct assay, physical interaction: PMID 35353806]
Other statements:
- Smo (located in Golgi apparatus) [direct assay: PMID 35353806]
- Smo (located in ciliary membrane) [direct assay: PMID 22179047]
- Smo (located in cilium (part of ciliated cell; part of node)) [direct assay: PMID 16229832]
- Smo (located in cilium (part of embryonic stem cell)) [direct assay: PMID 19654211]
- Smo (located in cilium (part of fibroblast)) [direct assay: PMID 18488998]
- Smo (located in cilium (part of node)) [direct assay: PMID 16136078]
- Smo (located in cilium) [direct assay: PMID 35353806]
- Smo (located in cilium) [sequence orthology: PMID 27727273]
- Smo (located in cytoplasm (part of fibroblast)) [direct assay: PMID 18488998]
- Smo (located in endoplasmic reticulum) [direct assay: PMID 35353806]
- Smo (located in endoplasmic reticulum-Golgi intermediate compartment) [direct assay: PMID 35353806]
- Smo (located in late endosome) [direct assay: PMID 35353806]
- Smo (located in plasma membrane) [direct assay: PMID 35353806]